Candidate Homo sapiens genes, from OCR of the figure and alias matching: SIRT1, NLRP3, SOCS1

Caption: Our manuscript denotes the neuroprotective effects of many phytochemical classes, including those from flavonoids and alkaloids, against neurodegeneration. Flavonoids (luteolin and quercetin) and alkaloids (berberine, huperzine A, and caffeine), as demonstrated by the included studies, exert anti-inflammatory, antioxidant, and anti-apoptotic activities, therefore improving pain control and promoting cognitive stimulation. In addition, alkaloids are neuro-stimulants, thus enhancing neurotransmission. Abbreviations: JAK/STAT, Janus kinase pathway and the signal transducer and activator of transcription; NF-κB, nuclear factor kappa-light-chain-enhancer of activated B cells; NLRP3, nucleotide-binding oligomerization domain-containing protein 3; Nrf2, nuclear factor erythroid-2 related factor 2; PERK, PRKR-like endoplasmic reticulum kinase; PI3K/Akt, phosphatidylinositol 3-kinase/protein kinase B; SIRT1, silent mating type 2 homolog 1; SOCS 1, suppressor of cytokine signaling 1
Paper: Polyphenols, Alkaloids, and Terpenoids Against Neurodegeneration: Evaluating the Neuroprotective Effects of Phytocompounds Through a Comprehensive Review of the Current Evidence. Enzo Pereira de Lima, et al. Metabolites. 2025 Feb;15(2). PMC11857241, F2
Pathway figure: Our manuscript denotes the neuroprotective effects of many phytochemical classes, including those from flavonoids and alkaloids, against neurodegeneration
